enabled by slc16a2 Drer
Organism: Danio rerio
Type: Gene Ontology causal activity model
Gene products: slc16a2

Activities:
1. thyroid hormone transmembrane transporter activity, enabled by slc16a2 [direct assay: PMID 31436139]